(3R)-hydroxybutanoate pentamer + H2O = (3R)-hydroxybutanoate tetramer + (R)-3-hydroxybutanoate + H(+)
Rhea reaction RHEA:76007

Left side:
- (3R)-hydroxybutanoate pentamer [(3R)-3-{[(3R)-3-{[(3R)-3-{[(3R)-3-{[(3R)-3-hydroxybutanoyl]oxy}butanoyl]oxy}butanoyl]oxy}butanoyl]oxy}butanoate]: CHEBI:140383; formula C20H31O11, charge -1; SMILES C[C@H](CC(=O)[O-])OC(=O)C[C@@H](C)OC(=O)C[C@@H](C)OC(=O)C[C@@H](C)OC(=O)C[C@@H](C)O
- H2O [water]: CHEBI:15377; formula H2O, charge 0; SMILES O
Right side:
- (3R)-hydroxybutanoate tetramer [(3R)-3-{[(3R)-3-{[(3R)-3-{[(3R)-3-hydroxybutanoyl]oxy}butanoyl]oxy}butanoyl]oxy}butanoate]: CHEBI:140384; formula C16H25O9, charge -1; SMILES C[C@H](CC(=O)[O-])OC(=O)C[C@@H](C)OC(=O)C[C@@H](C)OC(=O)C[C@@H](C)O
- (R)-3-hydroxybutanoate [(R)-3-hydroxybutyrate]: CHEBI:10983; formula C4H7O3, charge -1; SMILES C[C@@H](O)CC(=O)[O-]
- H(+) [hydron]: CHEBI:15378; formula H, charge 1; SMILES [H+]
Reaction SMILES (left to right): C[C@H](CC(=O)[O-])OC(=O)C[C@@H](C)OC(=O)C[C@@H](C)OC(=O)C[C@@H](C)OC(=O)C[C@@H](C)O.[H]O[H]>>C[C@H](CC(=O)[O-])OC(=O)C[C@@H](C)OC(=O)C[C@@H](C)OC(=O)C[C@@H](C)O.C[C@@H](O)CC(=O)[O-].[H+]
Status: approved, chemically balanced.

Enzymes curated in Swiss-Prot (1 proteins, 1 organisms):
- Cupriavidus necator (strain ATCC 17699 / DSM 428 / KCTC 22496 / NCIMB 10442 / H16 / Stanier 337) (Ralstonia eutropha): phaZc, 3-hydroxybutyrate-oligomer hydrolase (Q4W8C9; physiological direction left-to-right; experimental; PMID:16030206)

Literature: PMID:12775684, PMID:16030206
